ammonia assimilation cycle II

Organism: Arabidopsis thaliana
Source: AraCyc PMN 17

Reactions in order:
1. ammonium + L-glutamate + ATP => H+ + L-glutamine + ADP + phosphate (EC 6.3.1.2; GLUTAMINESYN-RXN)
   enzyme: glutamine synthetase, encoded by GLN1;2 (AT1G66200.3)
   enzyme: glutamate-ammonia ligase, encoded by GLN1;5 (AT1G48470); located in cytosol
2. 2-oxoglutarate + L-glutamine + 2 reduced ferredoxin [iron-sulfur] cluster + 2 H+ => 2 L-glutamate + 2 oxidized ferredoxin [iron-sulfur] cluster (EC 1.4.7.1; GLUTAMATE-SYNTHASE-FERREDOXIN-RXN)
   enzyme: glutamate synthase (ferredoxin-dependent), encoded by AT5G04140; evidence: PMID 9596633. Note: There are two genes in Arabidopsis encoding ferredoxin-dependent glutamate synthase. GLU1 is primarily expressed in the leaves and its expression is induced by light and sucrose, whereas GLU2 is preferentially expressed in roots. Both GLU1 and GLU2 have a chloroplast targetting signal. GLU1 plays a major role in assimilating the large amount of ammonia released from photorespiration and is also involved in primary nitrogen assimilation in leaves. GLU2 may be involved in primary nitrogen assimilation in roots. The GLU1 mutant which has drastically reduced leaf Fd-GOGAT activities is not viable under photorespiration conditions. The GLU1 mutant does not respond to exogenously supplied inorganic nitrogen under normal conditions[PMID 9596633].
   enzyme: Ferredoxin-dependent glutamate synthase 2, chloroplastic, encoded by AT2G41220; evidence: PMID 9596633. Note: There are two genes in Arabidopsis encoding ferredoxin-dependent glutamate synthase. GLU1 is primarily expressed in the leaves and its expression is induced by light and sucrose, whereas GLU2 is preferentially expressed in roots. Both GLU1 and GLU2 have a chloroplast targetting signal. GLU1 plays a major role in assimilating the large amount of ammonia released from photorespiration and is also involved in primary nitrogen assimilation in leaves. GLU2 may be involved in primary nitrogen assimilation in roots.

Genes (10): GSR2, GLN1;5, GLU1, GLU2, GS2, GLN1;4, GLN1.3, GSR 1, NodGS, FdC1

Identifier: PWY-6964
Pathway class: Ammonia Assimilation
Part of: superpathway of ammonia assimilation (plants)
References: PMID 14757761

Summary:
Supporting evidence for this pathway in Arabidopsis thaliana col: This pathway is on the list of Common Viridiplantae Pathways (CVP) generated for the COMET project, which includes pathways that are thought to be present in all or most Viridiplantae species including algae. All UPP pathways are automatically imported into databases regardless of Pathologic predictions. Summary from MetaCyc: The primary nitrogen assimilation routes in photosynthetic eukaryotes and prokaryotes are nitrogen fixation, nitrate assimilation, and ammonia assimilation. Ammonia is liberated by photorespiration, protein and amino acid metabolism, and the breakdown of nitrogen transport compounds. The rate of ammonia generation during photorespiration is about 10 times the rate of nitrate assimilation. The ammonia released from photorespiration is immediately re-assimilated via the ammonia assimilation cycle. The net result of this cycle is the conversion of one molecule of ammonia to one molecule of glutamate at the expense of one ATP molecule. The pathway includes two steps catalyzed by glutamine synthetase (GS) and glutamate synthase (also known as glutamine oxoglutarate aminotansferase or GOGAT), and thus is often referred to as the GS/GOGAT pathway. Two types of GOGAT are known in photosynthetic organisms - NADH-dependent, and ferredoxin-dependent. NADH-GOGAT is found in the nucleus of vascular plants, fungi, and diatoms (see ammonia assimilation cycle I). The ferredoxin-dependent enzyme is only found in Cyanobacteria and photosynthetic eukaryotes (this pathway). An NADPH-dependent version of GOGAT is found in non-photosynthetic bacteria and archaea (see ammonia assimilation cycle III).
